MNXR165338: reaction in the MetaNetX namespace

Reaction: an [HPr protein]-Npi-phospho-L-histidine [side 1] + N(6)-(D-fructosyl)-L-lysine [side 2] = an [HPr]-L-histidine [side 1] + N(6)-(6-phospho-D-fructosyl)-L-lysine [side 1]
Mass and charge balanced. Transport between compartments.
EC numbers: 2.7.1

The same reaction in each source database:
- MetaCyc RXN1QP9-71: an [HPr protein]-Npi-phospho-L-histidine [inside] + N6-(1-deoxy-D-fructos-1-yl)-L-lysine [outside] => an [HPr]-L-histidine [inside] + N6-(1-deoxy-6-O-phospho-D-fructos-1-yl)-L-lysine [inside]
